CDKN3 (Homo sapiens): relations recorded in HumanCyc
These relations were computed from reaction records, so a cited paper may support only one of the underlying steps.

CDKN3 catalyses a step that precedes the step catalysed by GALNT1 [PMID 7592619, 8690719]; GALNT10; GALNT11; GALNT12; GALNT13; GALNT14; GALNT15; GALNT16; GALNT17; GALNT18; GALNT2; GALNT3; GALNT4; GALNT5; GALNT6; GALNT7; GALNT8; GALNT9; GALNTL6; OGT [PMID 2137449]; SELENOO [PMID 30270044]; TPST1 [PMID 9501187]; TPST2.